N-acetyllactosaminide beta-1,3-N-acetylglucosaminyltransferase (gene B3GNT1, UniProt O43505, HMDBP01704, locus 11q13.2); also called I-beta-1,3-N-acetylglucosaminyltransferase, Poly-N-acetyllactosamine extension enzyme, UDP-GlcNAc:betaGal beta-1,3-N-acetylglucosaminyltransferase 1, iGnT

Organism: Homo sapiens
Type: enzyme
EC: 2.4.1.-
Location: Golgi apparatus membrane; Single-pass type II membrane protein
General function: Involved in N-acetyllactosaminide beta-1,3-N-acetylgluc
Specific function: Can initiate the synthesis or the elongation of the linear poly-N-acetyllactosaminoglycans.

Reactions
Uridine diphosphate-N-acetylglucosamine + beta-D-galactosyl-(1->4)-N-acetyl-D-glucosaminyl-R = Uridine 5'-diphosphate + N-acetyl-beta-D-glucosaminyl-(1->3)-beta-D-galactosyl-(1->4)-N-acetyl-D-glucosaminyl-R (experimental data)
UDP-N-acetyl-D-glucosamine + nLc6Cer = UDP+nLc7Cer (experimental data; R05974)
UDP-N-acetyl-D-glucosamine + Paragloboside = UDP+nLc5Cer (experimental data; R05975)

Pathways
Glycosaminoglycan biosynthesis - keratan sulfate (map00533); Glycosphingolipid biosynthesis - lacto and neolacto series (map00601); protein glycosylation

Associated metabolites
Poly-N-acetyllactosamine; Uridine diphosphate-N-acetylglucosamine; Uridine 5'-diphosphate

Gene Ontology
Biological process: poly-N-acetyllactosamine biosynthetic process; keratan sulfate biosynthetic process; protein glycosylation
Cellular component: integral to Golgi membrane
Molecular function: N-acetyllactosaminide beta-1,3-N-acetylglucosaminyltransferase activity

References
PMID 15489334, PMID 9405606